CTP biosynthesis via de novo pathway in Methylobacterium sp. (strain 4-46)

Class: Pyrimidine metabolism

Sub-pathway: CTP from UDP
Step 2 of 2: CTP synthase, gene pyrG (M446_5402), UniProt B0U802, EC 6.3.4.2
  UTP + L-glutamine + ATP + H2O = CTP + L-glutamate + ADP + phosphate + 2 H(+) [RHEA:26426]
  L-glutamine + H2O = L-glutamate + NH4(+) [RHEA:15889]
  UTP + NH4(+) + ATP = CTP + ADP + phosphate + 2 H(+) [RHEA:16597]
  Regulation: Allosterically activated by GTP, when glutamine is the substrate; GTP has no effect on the reaction when ammonia is the substrate. The allosteric effector GTP functions by stabilizing the protein conformation that binds the tetrahedral intermediate(s) formed during glutamine hydrolysis. Inhibited by the product CTP, via allosteric rather than competitive inhibition.
  Function: Catalyzes the ATP-dependent amination of UTP to CTP with either L-glutamine or ammonia as the source of nitrogen. Regulates intracellular CTP levels through interactions with the four ribonucleotide triphosphates.
  Evidence for the pathway: by sequence model
